Organism: Pseudomonas putida (strain ATCC 47054 / DSM 6125 / CFBP 8728 / NCIMB 11950 / KT2440)

Sub-pathway: chorismate from D-erythrose 4-phosphate and phosphoenolpyruvate
Step 2 of 7: 3-dehydroquinate synthase, gene aroB (PP_5078), UniProt Q88CV2, EC 4.2.3.4
  7-phospho-2-dehydro-3-deoxy-D-arabino-heptonate = 3-dehydroquinate + phosphate [RHEA:21968]
  Cofactors: NAD(+), Co(2+), Zn(2+)
  Location: Cytoplasm
  Function: Catalyzes the conversion of 3-deoxy-D-arabino-heptulosonate 7-phosphate (DAHP) to dehydroquinate (DHQ).
  Evidence for the pathway: by sequence model
Step 3 of 7: 3-dehydroquinate dehydratase 1, gene aroQ1 (PP_0560), UniProt Q88QD4, EC 4.2.1.10
  3-dehydroquinate = 3-dehydroshikimate + H2O [RHEA:21096]
Step 3 of 7: 3-dehydroquinate dehydratase 2, gene aroQ2 (PP_2407), UniProt Q88K84, EC 4.2.1.10
  3-dehydroquinate = 3-dehydroshikimate + H2O [RHEA:21096]
  Function: Catalyzes a trans-dehydration via an enolate intermediate.
Step 5 of 7: Shikimate kinase, gene aroK (PP_5079), UniProt Q88CV1, EC 2.7.1.71
  shikimate + ATP = 3-phosphoshikimate + ADP + H(+) [RHEA:13121]
  Cofactors: Mg(2+)
  Location: Cytoplasm
  Evidence for the pathway: by sequence model
Step 7 of 7: Chorismate synthase, gene aroC (PP_1830), UniProt Q88LU7, EC 4.2.3.5
  5-O-(1-carboxyvinyl)-3-phosphoshikimate = chorismate + phosphate [RHEA:21020]
  Cofactors: FMNH2
  Evidence for the pathway: by sequence model

Pathway: chorismate biosynthesis (metabolic intermediate biosynthesis) in Pseudomonas putida (strain ATCC 47054 / DSM 6125 / CFBP 8728 / NCIMB 11950 / KT2440).
